A model for the role of the Wnt-Sox2 pathway in the transition from a  progenitor to a differentiated cell
A directional Wnt/β-catenin-Sox2-proneural pathway regulates the  transition from proliferation to differentiation in the Xenopus  retina. Michalis Agathocleous, et al. Development. 2009 Oct 1;136(19):3289-3299. PMC2739145, F10

A model for the role of the Wnt-Sox2 pathway in the transition from a progenitor to a differentiated cell. (A) Wnt signaling activation in a neuroepithelial cell activates Sox2 and the proneural genes, but through Sox2 and Notch it blocks proneural activity and neuronal differentiation. Wnt also independently maintains proliferation, and this leads to progenitor maintenance and expansion. (B) The build-up of Sox2 switches off Wnt, inhibiting proliferation (B1), and then the accumulation of proneural activity switches off Sox2, relieving the inhibition of neuronal differentiation and leading to neurogenesis (B2). (C) Alternatively, if Sox2 levels remain high it will limit proneural activity and neuronal differentiation will be blocked, but Wnt signaling will also be inhibited, leading to cell cycle exit and glial differentiation.

Possible Homo sapiens genes, matched automatically to the figure's text: WNT10A, WNT3A, WNT8B, NOTCH3, SOX2, WNT8A, NOTCH1, NOTCH2, NOTCH4, WNT16, WNT7B, WNT10B, WNT6, WNT5B, CACNA1E, WNT2, WNT5A, WNT7A, WNT9A, WNT3, WNT1, WNT9B, WNT2B, WNT11, WNT4
